Candidate Homo sapiens genes, from OCR of the figure and alias matching: LEPR, MIR200A, LEP, MIR21, HDAC4, MIR200C, HDAC7, CD24, HDAC3, EPCAM, HDAC11, HDAC6

Caption: Potential crosstalk between leptin signaling, cancer stem cells, histone deacetylases and microRNA. Leptin and its receptor LEPR (OB-R) are involved in the regulation of PCSC markers, Classical HDAC, miR21, and miR200a/b/c. HDAC 1, 2, 3, 8: Histone Deacetylases Class I; HDAC 4, 5, 7, 9: Histone Deacetylases Class IIA; HDAC 6,10: Histone Deacetylases Class IIB; HDAC11: Histone Deacetylase Class IV. MiR200a, miR200b, and miR200c: Tumor Suppressors MicroRNA; MiR21: Oncogenic MicroRNA. CD24, CD44, ALDH1A1, ABCB1, MET, and EPCAM: Pancreatic Cancer Stem Cell Markers. HGF: Hepatocyte growth factor cytokine; LEP: Leptin adipokine; LEPR: Leptin receptor. Data generated from Pathway Studio (Pathway Studio – web; Ariadne Genomics, Inc.). Genes were analyzed by Pathway Studio 11 software (Elsevier, Inc., Atlanta, GA, United States) for disease, cellular processes and miRNA interactions. Only genes that had a P value of 0.05 were reported in this study. Specific references supporting these relationships are shown in Supplemental Table . References found by Pathway Studio were exported into an Excel file, column D, that contains the PMID number for the citations.
Paper: Histone deacetylases, microRNA and leptin crosstalk in pancreatic cancer. Cynthia I Tchio Mantho, et al. World J Clin Oncol. 2017 Jun 10;8(3):178-189. PMC5465008, F2
Pathway figure: Crosstalk between leptin signaling, cancer stem cells, histone deacetylases and microRNA
